Dihydrocodeine bitartrate (USP)
KEGG drug D03825

Properties:
* Formula: C18H23NO3. C4H6O6
* Exact mass: 451.1842
* Mol weight: 451.47

Efficacy:
* Analgesic (narcotic), Antitussive, Opioid receptor agonist

Targets:
* OPRM1

Pathways of the targets:
* Neuroactive ligand-receptor interaction (hsa04080)

Metabolism:
* Enzyme: UGT2B7, UGT2B4; CYP3A4, CYP2D6

Class:
* Neuropsychiatric agent
* DG01564  Opioid receptor agonist
* DG01563  mu-Opioid receptor agonist
* Analgesic
* DG01984  Opioid analgesics
* Metabolizing enzyme substrate
* DG01644  CYP2D6 substrate
* DG01633  CYP3A/CYP3A4 substrate
* DG02913  CYP3A4 substrate
* DG02924  UGT substrate
* DG03189  UGT2B4 substrate
* DG03190  UGT2B7 substrate

Classification:
* Anatomical Therapeutic Chemical (ATC) classification > N NERVOUS SYSTEM > N02 ANALGESICS > N02A OPIOIDS > N02AA Natural opium alkaloids > N02AA08 Dihydrocodeine
* Drug groups > Neuropsychiatric agent > DG01564  Opioid receptor agonist > DG01563  mu-Opioid receptor agonist > DG00814  Dihydrocodeine
* Drug groups > Analgesic > DG01984  Opioid analgesics > DG00814  Dihydrocodeine
* Drug groups > Metabolizing enzyme substrate > DG01644  CYP2D6 substrate > DG00814  Dihydrocodeine
* Drug groups > Metabolizing enzyme substrate > DG01633  CYP3A/CYP3A4 substrate > DG02913  CYP3A4 substrate > DG00814  Dihydrocodeine
* Drug groups > Metabolizing enzyme substrate > DG02924  UGT substrate > DG03189  UGT2B4 substrate > DG00814  Dihydrocodeine
* Drug groups > Metabolizing enzyme substrate > DG02924  UGT substrate > DG03190  UGT2B7 substrate > DG00814  Dihydrocodeine
* Target-based classification of drugs > G Protein-coupled receptors > Rhodopsin family > Opioid > OPRM1
* Drug metabolizing enzymes and transporters [br08309.html] > Drug metabolizing enzymes

Comment:
* Component of DHC plus (TN)
* Opium alkaloid
* ATC code: N02AA08
* Chemical structure group: DG00814
* Product (DG00814): D01481<JP>
* Product (mixture): D12295<US>

Cross-references:
* CAS: 5965-13-9
* PubChem: 17397911
* LigandBox: D03825
* J-GLOBAL: J231.201H
